L-tryptophan biosynthesis in Chloroflexus aggregans (strain MD-66 / DSM 9485)

Class: Amino-acid biosynthesis

Sub-pathway: L-tryptophan from chorismate
Step 2 of 5: Anthranilate phosphoribosyltransferase, gene trpD (Cagg_2768), UniProt B8G5C5, EC 2.4.2.18
  N-(5-phospho-beta-D-ribosyl)anthranilate + diphosphate = 5-phospho-alpha-D-ribose 1-diphosphate + anthranilate [RHEA:11768]
  Cofactors: Mg(2+)
  Function: Catalyzes the transfer of the phosphoribosyl group of 5-phosphorylribose-1-pyrophosphate (PRPP) to anthranilate to yield N-(5'-phosphoribosyl)-anthranilate (PRA).
  Evidence for the pathway: by sequence model
Step 5 of 5: Tryptophan synthase alpha chain, gene trpA (Cagg_2808), UniProt B8G5G4, EC 4.2.1.20
  (1S,2R)-1-C-(indol-3-yl)glycerol 3-phosphate + L-serine = D-glyceraldehyde 3-phosphate + L-tryptophan + H2O [RHEA:10532]
  Function: The alpha subunit is responsible for the aldol cleavage of indoleglycerol phosphate to indole and glyceraldehyde 3-phosphate.
  Evidence for the pathway: by sequence model
